Lingo1 (MGI:MGI:1915522)
GO-CAM causal activity model. Organism: Mus musculus.

Annotated activities:
- Lingo1 has epidermal growth factor receptor binding; input Egfr; occurs in midbrain [physical interaction: PMID 17726113]
- Lingo1 acts causally upstream of or within neuron projection development (occurs in dopaminergic neuron) [direct assay: PMID 17726113]
- Lingo1 acts causally upstream of or within negative regulation of oligodendrocyte differentiation [mutant phenotype: PMID 15895088]
- Lingo1 acts causally upstream of or within negative regulation of phosphatidylinositol 3-kinase/protein kinase B signal transduction (occurs in midbrain; occurs in dopaminergic neuron) [direct assay: PMID 17726113]
- Lingo1 acts causally upstream of or within central nervous system neuron development (results in development of midbrain) [direct assay: PMID 17726113]
- Lingo1 has protein binding; input Egfr [physical interaction: PMID 15728722]